Pathway figure: Schematic model illustrates the neuroprotective effects of THSG on STS-induced toxicity by restoring BNDF-TrkB/Akt signaling axis and inhibiting apoptosis
Paper: 2,3,5,4'-tetrahydoxystilbene-2-O-β-D-glucoside eliminates staurosporine-induced cytotoxicity by restoring BDNF-TrkB/Akt signaling axis. Teng-Teng Ren, et al. Int J Med Sci. 2020;17(14):2207-2213. PMC7484659, Figure 3
Possible Homo sapiens genes, matched automatically to the figure's text: BDNF, STS, CSP3

Caption: A schematic model illustrates the neuroprotective effects of THSG on STS-induced toxicity by restoring BNDF-TrkB/Akt signaling axis and inhibiting apoptosis. In hippocampal neurons, STS down-regulated the expression of BDNF, inhibited TrkB/Akt signaling axis, activated apoptosis-promoting enzyme Caspase-3 and ultimately resulted in neuron apoptosis and death. However, THSG rescued the expression of BDNF, reactivated BDNF-TrkB/Akt signaling pathway, antagonistically restored the biochemistry of Caspase-3 and Bcl-2, and finally promoted cell survival.
